Reaction: 50 CO2 (MNXM13) + Phosphatidylethanolamine (Saureus) (MNXM92561) = Phosphatidylserine (Saureus) (MNXM92574)
Not balanced or not checked.
Compounds:
- CO2 (MNXM13; chebi:16526), CO2, charge 0, SMILES O=C=O
- Phosphatidylethanolamine (Saureus) (MNXM92561; biggM:pe_SA)
- Phosphatidylserine (Saureus) (MNXM92574; biggM:ps_SA)

The same reaction in each source database:
- BiGG: CO2 CO2 + 0.02 Phosphatidylethanolamine (Saureus) = H+ + 0.02 Phosphatidylserine (Saureus)
- ModelSEED: H+ + 0.02 phosphatidylserine (Saureus) = CO2 + 0.02 Phosphatidylethanolamine (Saureus)

Names: Phosphatidylserine decarboxylase (Saureus); PSD_SA

Source identifiers: BiGG PSD_SA, ModelSEED rxn10879
MetaNetX MNXR143324
